microRNA: hsa-miR-6769a-3p
Species: Mus musculus
Database: miRTarBase
Content: experimentally tested microRNA to target interactions; genes are those of the organism named

Weak evidence from HITS-CLIP聽, PMID 24038734 (1):
- Tmem127 (transmembrane protein 127)
